Wnt/Beta-catenin signaling pathway in the tumor microenvironment of hepatocellular carcinoma
The Wnt/β-catenin signaling pathway in the tumor microenvironment of hepatocellular carcinoma. Kaiting Wang, et al. Cancer Biol Med. 2022 Mar 15;19(3):305-318. PMC8958883, F1

Overview of Wnt/β-catenin signaling. (A) In the absence of Wnt ligands, a degradation complex composed of the kinases, GSK3β, and CK1α, and the scaffolding proteins APC and Axin, is formed. Phosphorylated β-catenin is targeted for proteasomal degradation after ubiquitination by β-TrCP. (B) Wnt ligands bind to the Frizzled/Lrp5/6 receptors, leading to the phosphorylation of Dvl. Dvl recruits Axin and GSK3β, inhibiting the interaction with other components of the degradation complex. Then, β-catenin accumulates in the cytoplasm and translocates to the nucleus, where it interacts with transcription factors of the TCF/LEF family and co-activators such as CBP and P300, promoting the transcription of Wnt target genes.

Possible Homo sapiens genes, matched automatically to the figure's text: APC, AXIN1, GSK3B, CTNNB1, LRP6, LRP5
